# CD247
Organism: Homo sapiens
Protein name: T-cell surface glycoprotein CD3 zeta chain

Ligands in cell-cell communication lists:
1. BTLA (B- and T-lymphocyte attenuator): listed by CellTalkDB, EMBRACE (via LIANA), LIANA consensus, LRdb, NicheNet v2, OmniPath ligrecextra, Ramilowski 2015, iTALK; putative; checkpoint; PMID 32196115
2. B2M (Beta-2-microglobulin): listed by CellTalkDB, EMBRACE (via LIANA), LRdb, OmniPath ligrecextra, Ramilowski 2015, iTALK; putative; PMID 32196115
3. CD28 (T-cell-specific surface glycoprotein CD28): listed by NicheNet v2
4. PIK3CB (Phosphatidylinositol 4,5-bisphosphate 3-kinase catalytic subunit beta isoform): listed by NicheNet v1; predicted
5. PTPRC (Receptor-type tyrosine-protein phosphatase C): listed by NicheNet v2